Compound: N5-(L-1-Carboxyethyl)-L-ornithine
KEGG compound C04210

Properties:
- Formula: C8H16N2O4
- Exact mass: 204.1110
- Mol weight: 204.22

Reactions:
- N5-(L-1-Carboxyethyl)-L-ornithine + NADP+ + H2O <=> L-Ornithine + Pyruvate + NADPH + H+ (R00666, EC 1.5.1.24)

Cross-references:
- PubChem: 6883
- NIKKAJI: J2.747.669D
